Pathway figure: Progress of Breast Cancer basic research in China
Paper: Progress of Breast Cancer basic research in China. Xuerong Wang, et al. Int J Biol Sci. 2021;17(8):2069-2079. PMC8193257, F1
Candidate Homo sapiens genes, from OCR of the figure and alias matching: TAM, CCR5, CCL18, BTN3A3, CCL5, SETD4, TSPAN8, IL1B, EGFR, USP15, NANOG, PROCR, PTX3

Caption: Schematic diagram of BCSCs and TME. (1) PROCR is a marker of BCSCs for stratifying TNBC into subgroups. (2) NOTCH4 is also a marker for BCSCs, driving ML-BCBCs into a quiescent state via GAS1 and inducing EMT via SLUG. (3) TAMs with elevated LSECtin expression interacts with BTN3A3, promoting the stemness of breast cancer cells. (4) The following pathways increase cell stemness. IL1R2 interacts with USP15 to induce deubiquitination and stabilization of BMI1. SGCE stabilizes EGFR. TSPAN-8 enhances stemness genes, including NANOG, OCT4, and ALDHA1. SH3RF3 activates PTX3 via the JNK-JUN pathway. (5) BCSCs are divided into e-BCSCs and q-BCSCs. SETD4 is important in the maintenance of qBCSCs. (6) A positive feedback loop between CCL5-CCR5 and CCL18-PIPTNM3 is shown. TAMs secret CCL18, binding to PIPTNM3 on breast cancer cells. Then breast cancer cells secret CCL5, inducing macrophages to a TAM-like phenotype CCR5. (7) Alisertib eliminates tumor-promoting MDSCs and TAMs to reshape the immune microenvironment.
